polaprezinc
Rattus norvegicus, Comparative Toxicogenomics Database, MeSH C061957

Polaprezinc results in increased expression of protein:
- Hspa1a (PMID 16949620)
- Hspa1b (PMID 16984587)

Interactions in context:
- polaprezinc inhibits the reaction [Indomethacin results in increased activity of CASP3 protein] (PMID 11043455)
